methylglyoxal degradation (BRENDA pathway; reactions matched in BKMS-react)

- D-lactate dehydratase (EC 4.2.1.130) [Saccharomyces cerevisiae S288C HSP31, HSP32, HSP33, SNO4; Escherichia coli K-12 hchA]; protein deglycase (EC 3.5.1.124) [Homo sapiens PARK7; Mus musculus Park7; Escherichia coli K-12 hchA, yajL, yhbO]: (R)-lactate = 2-oxopropanal + H2O
   note: natural substrates
   ids: MetaCyc GLYOXIII-RXN; BRENDA BR49777
- D-lactate dehydrogenase (cytochrome) (EC 1.1.2.4) [Saccharomyces cerevisiae S288C DLD1, DLD2, DLD3; Arabidopsis thaliana DLD]; D-lactate dehydrogenase (quinone) (EC 1.1.5.12) [Escherichia coli K-12 dld]: (R)-lactate + 2 ferricytochrome c = pyruvate + 2 ferrocytochrome c + 2 H+
   note: natural substrates, protein
   ids: KEGG R00197; BRENDA BR36726
- lactoylglutathione lyase (EC 4.4.1.5) [Homo sapiens GLO1; Mus musculus Glo1; Saccharomyces cerevisiae S288C GLO1; Escherichia coli K-12 gloA; Arabidopsis thaliana DJ1D, GLX1, At1g67280, At1g08110]: (R)-S-lactoylglutathione = glutathione + 2-oxopropanal
   note: natural substrates
   ids: KEGG R02530; MetaCyc GLYOXI-RXN; SABIO-RK 177; BRENDA BR6441
- S-formylglutathione hydrolase (EC 3.1.2.12) [Homo sapiens ESD; Mus musculus Esd; Saccharomyces cerevisiae S288C YJL068C; Escherichia coli K-12 frmB, yeiG; Arabidopsis thaliana SFGH]; hydroxyacylglutathione hydrolase (EC 3.1.2.6) [Homo sapiens HAGH; Mus musculus Hagh; Saccharomyces cerevisiae S288C GLO2, GLO4; Escherichia coli K-12 gloC, gloB; Arabidopsis thaliana GLX2-2, GLX2-4, GLX2-1, At2g31350]; glutathione thiolesterase (EC 3.1.2.7): S-D-lactoylglutathione + H2O = glutathione + D-lactate
   note: natural substrates
   ids: KEGG R01736; MetaCyc GLYOXII-RXN; SABIO-RK 10510,283,9752; BRENDA BS364477,BS382777,BS64591
Gene names in square brackets are Swiss-Prot proteins with that EC number.